A biochemical reaction

[Equation]
Gibberellin A8 <=> Gibberellin A8-catabolite

[Compounds]
* Gibberellin A8 (C03579, C19H24O7)
* Gibberellin A8-catabolite (C11870, C19H22O7)

[Substrate-product pairs]
* Gibberellin A8 / Gibberellin A8-catabolite (RC01604)

[Pathways]
* Diterpenoid biosynthesis (map00904)

The reaction described above: (gibberellin-1),2-oxoglutarate:oxygen oxidoreductase (2beta-hydroxylating)
KEGG reaction R06345

[Enzymes]
* gibberellin 2beta-dioxygenase (EC 1.14.11.13)

[Orthologs]
* gibberellin 2beta-dioxygenase (GA2ox, K04125): Arabidopsis GA2OX6, GA2OX2, GA2OX4, GA2OX7, ATGA2OX1, ATGA2OX3, AT3G47190, GA2OX8, AT5G58660

[Comment]
* ATGA2OX3
